MERTK: innate immunity interactions
Curated in InnateDB. Organism: Homo sapiens.

FOXA1 physically associates with MERTK gene (physical association; MERTK DNA). chromatin immunoprecipitation assay, epithelial cell, prostate cancer cell line, PMID 25127374